schaftoside
Homo sapiens, Comparative Toxicogenomics Database, MeSH C515112

Interactions in context:
- schaftoside inhibits the reaction [ABCB1 protein results in decreased uptake of Daunorubicin] (PMID 34217736)
